Equation: L-tyrosine + dimethylallyl diphosphate = 4-O-dimethylallyl-L-tyrosine + diphosphate
Left side:
- L-tyrosine [L-tyrosine zwitterion]: CHEBI:58315; formula C9H11NO3, charge 0; SMILES [NH3+][C@@H](Cc1ccc(O)cc1)C(=O)[O-]
- dimethylallyl diphosphate [prenyl diphosphate(3−)]: CHEBI:57623; formula C5H9O7P2, charge -3; SMILES CC(C)=CCOP(=O)([O-])OP(=O)([O-])[O-]
Right side:
- 4-O-dimethylallyl-L-tyrosine [4-O-dimethylallyl-L-tyrosine zwitterion]: CHEBI:78314; formula C14H19NO3, charge 0; SMILES CC(C)=CCOc1ccc(C[C@H]([NH3+])C(=O)[O-])cc1
- diphosphate [diphosphate(3−)]: CHEBI:33019; formula HO7P2, charge -3; SMILES O=P([O-])([O-])OP(=O)([O-])O
Reaction SMILES (left to right): [NH3+][C@@H](CC1=CC=C(O)C=C1)C(=O)[O-].CC(C)=CCOP(=O)([O-])OP(=O)([O-])[O-]>>CC(C)=CCOC1=CC=C(C[C@H]([NH3+])C(=O)[O-])C=C1.O=P([O-])([O-])OP(=O)([O-])O
Status: approved, chemically balanced.

Enzymes curated in Swiss-Prot (3 proteins, 3 organisms):
- Gibberella fujikuroi (strain CBS 195.34 / IMI 58289 / NRRL A-6831) (Bakanae and foot rot disease fungus) (Fusarium fujikuroi): DMATS1 (S0EH60; physiological direction left-to-right; experimental; PMID:36084241)
- Leptosphaeria maculans (Blackleg fungus) (Phoma lingam): sirD (Q6Q874; experimental; PMID:19762440, PMID:21038099, PMID:24083562)
- Claviceps purpurea (strain 20.1) (Ergot fungus) (Sphacelia segetum): tcpD (M1VV66; by similarity)

Literature: PMID:19762440, PMID:21038099

Enzyme classification: EC 2.5.1.122, 4-O-dimethylallyl-L-tyrosine synthase
Cross-references: MetaCyc RXN-15419
Rhea entry RHEA:41584.
